Organism: Homo sapiens

Regulation collected from pathway and interaction resources:
1. Signalling regulators without a cited paper, each inhibits [this gene product]: HTT [KEGG]

Intercellular roles and location: intracellular, transmembrane, transmembrane predicted

Target: UQCR11
Identifier: O14957
Protein name: Cytochrome b-c1 complex subunit 10